Caption: Schematic representation of the metabolic pathway of cholesterol.
Paper: Prenylation Defects and Oxidative Stress Trigger the Main Consequences of Neuroinflammation Linked to Mevalonate Pathway Deregulation. Simona Pisanti, et al. Int J Environ Res Public Health. 2022 Aug;19(15):9061. PMC9332440, F1
Pathway figure: Prenylation Defects and Oxidative Stress Trigger the Main Consequences of Neuroinflammation Linked to Mevalonate Pathway Deregulation
